(R)-pantoate + NAD(+) = 2-dehydropantoate + NADH + H(+)
Rhea reaction RHEA:61292

Left side:
- (R)-pantoate: CHEBI:15980; formula C6H11O4, charge -1; SMILES CC(C)(CO)[C@@H](O)C(=O)[O-]
- NAD(+) [NAD(1−)]: CHEBI:57540; formula C21H26N7O14P2, charge -1; SMILES NC(=O)c1ccc[n+]([C@@H]2O[C@H](COP(=O)([O-])OP(=O)([O-])OC[C@H]3O[C@@H](n4cnc5c(N)ncnc54)[C@H](O)[C@@H]3O)[C@@H](O)[C@H]2O)c1
Right side:
- 2-dehydropantoate: CHEBI:11561; formula C6H9O4, charge -1; SMILES CC(C)(CO)C(=O)C(=O)[O-]
- NADH [NADH(2−)]: CHEBI:57945; formula C21H27N7O14P2, charge -2; SMILES NC(=O)C1=CN([C@@H]2O[C@H](COP(=O)([O-])OP(=O)([O-])OC[C@H]3O[C@@H](n4cnc5c(N)ncnc54)[C@H](O)[C@@H]3O)[C@@H](O)[C@H]2O)C=CC1
- H(+) [hydron]: CHEBI:15378; formula H, charge 1; SMILES [H+]
Reaction SMILES (left to right): CC(C)(CO)[C@@H](O)C(=O)[O-].NC(=O)C1=CC=C[N+]([C@@H]2O[C@H](COP(=O)([O-])OP(=O)([O-])OC[C@H]3O[C@@H](N4C=NC5=C4N=CN=C5N)[C@H](O)[C@@H]3O)[C@@H](O)[C@H]2O)=C1>>CC(C)(CO)C(=O)C(=O)[O-].NC(=O)C1=CN([C@@H]2O[C@H](COP(=O)([O-])OP(=O)([O-])OC[C@H]3O[C@@H](N4C=NC5=C4N=CN=C5N)[C@H](O)[C@@H]3O)[C@@H](O)[C@H]2O)C=CC1.[H+]
Status: approved, chemically balanced.

Enzymes curated in Swiss-Prot (6 proteins, 6 organisms):
- Thermococcus kodakarensis (strain ATCC BAA-918 / JCM 12380 / KOD1) (Pyrococcus kodakaraensis (strain KOD1)): TK1968, 2-dehydropantoate 2-reductase (Q5JGC2; physiological direction right-to-left; experimental; PMID:23941541)
- Archaeoglobus fulgidus (strain ATCC 49558 / DSM 4304 / JCM 9628 / NBRC 100126 / VC-16): AF_1695, 2-dehydropantoate 2-reductase (O28578; physiological direction right-to-left; by similarity)
- Halobacterium salinarum (strain ATCC 700922 / JCM 11081 / NRC-1) (Halobacterium halobium): VNG_0730C, 2-dehydropantoate 2-reductase (Q9HRF0; physiological direction right-to-left; by similarity)
- Pyrobaculum aerophilum (strain ATCC 51768 / DSM 7523 / JCM 9630 / CIP 104966 / NBRC 100827 / IM2): PAE3409, 2-dehydropantoate 2-reductase (Q8ZT70; physiological direction right-to-left; by similarity)
- Pyrococcus abyssi (strain GE5 / Orsay): apbA, 2-dehydropantoate 2-reductase (Q9V0N0; physiological direction right-to-left; by similarity)
- Pyrococcus horikoshii (strain ATCC 700860 / DSM 12428 / JCM 9974 / NBRC 100139 / OT-3): PH1390, 2-dehydropantoate 2-reductase (O50098; physiological direction right-to-left; by similarity)

Literature: PMID:23941541
